MNXR191182: Ribulose-bisphosphate carboxylase

Reaction: D-Ribulose 1,5-bisphosphate + O2 = 2-phosphoglycolate + (2R)-3-phosphoglycerate
Not balanced or not checked.
Compounds:
- D-Ribulose 1,5-bisphosphate (MNXM1106710; biggM:rb15bp)
- O2 (MNXM735438; chebi:15379), O2, charge 0, SMILES O=O
- 2-phosphoglycolate (MNXM2074; chebi:58033), C2H2O6P, charge -3, SMILES O=C([O-])COP(=O)([O-])[O-]
- (2R)-3-phosphoglycerate (MNXM727604; chebi:58272), C3H4O7P, charge -3, SMILES O=C([O-])[C@H](O)COP(=O)([O-])[O-]
EC numbers: 1.13.11; 4.1.1.39 (ribulose-bisphosphate carboxylase)

The same reaction in each source database:
- BiGG RBCh (Ribulose-bisphosphate carboxylase): 2-Phosphoglycolate + 3-Phospho-D-glycerate + 2 H+ = O2 O2 + D-Ribulose 1,5-bisphosphate
- BiGG RBCh_1 (Ribulose-bisphosphate carboxylase): 2-Phosphoglycolate + 3-Phospho-D-glycerate + 2 H+ = O2 O2 + D-Ribulose 1,5-bisphosphate
- BiGG RBCh_2 (Ribulose-1,5-bisphosphate carboxylase/oxygenase): 2 H+ + 2-Phosphoglycolate + 3-Phospho-D-glycerate = O2 O2 + D-Ribulose 1,5-bisphosphate
